Desferrioxamine G1 + ATP <=> Desferrioxamine E + Diphosphate + AMP
KEGG reaction R13602

[Equation]
Desferrioxamine G1 + ATP <=> Desferrioxamine E + Diphosphate + AMP

[Pathways]
- Biosynthesis of various siderophores (map00975)
- Metabolic pathways (map01100)
- Biosynthesis of secondary metabolites (map01110)

[Modules]
- Deferoxamine biosynthesis, lysine => deferoxamine E/B (M01053)

[Enzymes]
- (EC 2.3.1.-)

[Orthologs]
- desferrioxamine E synthetase (desD, K28684)
